Nimodipine
Simiiformes sp., Comparative Toxicogenomics Database, MeSH D009553

Effects on cell and tissue processes:
- Nimodipine affects regulation of blood pressure, in Arteries (PMID 6431830)
- Nimodipine results in decreased vasoconstriction, in Brain, Arteries (PMID 6431830)
